2,3-trimethylene-4-quinazolone
Sus scrofa, Comparative Toxicogenomics Database, MeSH C025696

Effects on cell and tissue processes:
- [deoxynivalenol affects regulation of metabolic process] which results in decreased abundance of 2,3-trimethylene-4-quinazolone, in Serum (PMID 35307453)
